Target: ZMAT3
Organism: Homo sapiens
Identifier: Q9HA38
Protein name: Zinc finger matrin-type protein 3

Regulation collected from pathway and interaction resources:
1. Signalling regulators without a cited paper, each activates ZMAT3: TP53 [Wang]
2. TP53 (Cellular tumor antigen p53) induces transcription of ZMAT3 [GEREDB, KEGG, PAZAR, ReMap, RegNetwork, TRED, DoRothEA confidence A; PMID 11972337, 15138600, 17234339, 18519039]
3. AR (Androgen receptor) regulates transcription of ZMAT3 [HTRIdb; PMID 20610535]
4. FOXP3 (Forkhead box protein P3) regulates transcription of ZMAT3 [HTRIdb; PMID 20554955]
5. Binding partners, no direction known: TARBP2 [HINT, HuRI; PMID 34133714]

Intercellular roles and location: intracellular